# trans-cinnamate carboxy-lyase
KEGG reaction R11070

## Equation
trans-Cinnamate <=> Styrene + CO2

## Compounds
* CO2 (C00011, CO2)
* trans-Cinnamate (C00423, C9H8O2)
* Styrene (C07083, C8H8)

## Substrate-product pairs
* trans-Cinnamate / Styrene (RC00814)

## Enzymes
* phenacrylate decarboxylase (EC 4.1.1.102)

## Cross-references
* RHEA: 46923
